# Terpendole J + NADPH + Oxygen + H+ <=> Terpendole C + NADP+ + 2 H2O
KEGG reaction R10381

Equation
Terpendole J + NADPH + Oxygen + H+ <=> Terpendole C + NADP+ + 2 H2O

Compounds
  H2O (C00001, H2O)
  NADPH (C00005, C21H30N7O17P3)
  NADP+ (C00006, C21H29N7O17P3)
  Oxygen (C00007, O2)
  H+ (C00080, H)
  Terpendole J (C20545, C32H43NO5)
  Terpendole C (C20546, C32H41NO5)

Substrate-product pairs
  NADPH / NADP+ (RC00001)
  Terpendole J / Terpendole C (RC03240)

Pathways
  Indole diterpene alkaloid biosynthesis (map00403)
  Biosynthesis of secondary metabolites (map01110)

Enzymes
  (EC 1.14.21.-)

Orthologs
  cytochrome P450 monooxygenase (LTMK, K18397)

Comment
  cytochrome P450 monooxygenase, LtmK
